Pathway: peptidoglycan biosynthesis
Organism: Geobacter sp. (strain M21)

Class: Cell wall biogenesis

Member: D-alanine--D-alanine ligase, gene ddl (GM21_0511), UniProt C6DZK9, EC 6.3.2.4
  2 D-alanine + ATP = D-alanyl-D-alanine + ADP + phosphate + H(+) [RHEA:11224]
  Cofactors: Mg(2+), Mn(2+)
  Location: Cytoplasm
  Function: Cell wall formation.
  Evidence for the pathway: by sequence model
Member: Phospho-N-acetylmuramoyl-pentapeptide-transferase, gene mraY (GM21_0505), UniProt C6DZK3, EC 2.7.8.13
  UDP-N-acetyl-alpha-D-muramoyl-L-alanyl-gamma-D-glutamyl-meso-2,6-diaminopimeloyl-D-alanyl-D-alanine + di-trans,octa-cis-undecaprenyl phosphate = di-trans,octa-cis-undecaprenyl diphospho-N-acetyl-alpha-D-muramoyl-L-alanyl-D-glutamyl-meso-2,6-diaminopimeloyl-D-alanyl-D-alanine + UMP [RHEA:28386]
  Cofactors: Mg(2+)
  Location: Cell inner membrane; Multi-pass membrane protein
  Function: Catalyzes the initial step of the lipid cycle reactions in the biosynthesis of the cell wall peptidoglycan: transfers peptidoglycan precursor phospho-MurNAc-pentapeptide from UDP-MurNAc-pentapeptide onto the lipid carrier undecaprenyl phosphate, yielding undecaprenyl-pyrophosphoryl-MurNAc-pentapeptide, known as lipid I.
  Evidence for the pathway: by sequence model
Member: UDP-N-acetylmuramate--L-alanine ligase, gene murC (GM21_0509), UniProt C6DZK7, EC 6.3.2.8
  UDP-N-acetyl-alpha-D-muramate + L-alanine + ATP = UDP-N-acetyl-alpha-D-muramoyl-L-alanine + ADP + phosphate + H(+) [RHEA:23372]
  Location: Cytoplasm
  Function: Cell wall formation.
  Evidence for the pathway: by sequence model
Member: UDP-N-acetylmuramoylalanine--D-glutamate ligase, gene murD (GM21_0506), UniProt C6DZK4, EC 6.3.2.9
  UDP-N-acetyl-alpha-D-muramoyl-L-alanine + D-glutamate + ATP = UDP-N-acetyl-alpha-D-muramoyl-L-alanyl-D-glutamate + ADP + phosphate + H(+) [RHEA:16429]
  Location: Cytoplasm
  Function: Cell wall formation. Catalyzes the addition of glutamate to the nucleotide precursor UDP-N-acetylmuramoyl-L-alanine (UMA).
  Evidence for the pathway: by sequence model
Member: UDP-N-acetylglucosamine--N-acetylmuramyl-(pentapeptide) pyrophosphoryl-undecaprenol N-acetylglucosamine transferase, gene murG (GM21_0508), UniProt C6DZK6, EC 2.4.1.227
  di-trans,octa-cis-undecaprenyl diphospho-N-acetyl-alpha-D-muramoyl-L-alanyl-D-glutamyl-meso-2,6-diaminopimeloyl-D-alanyl-D-alanine + UDP-N-acetyl-alpha-D-glucosamine = di-trans,octa-cis-undecaprenyl diphospho-[N-acetyl-alpha-D-glucosaminyl-(1->4)]-N-acetyl-alpha-D-muramoyl-L-alanyl-D-glutamyl-meso-2,6-diaminopimeloyl-D-alanyl-D-alanine + UDP + H(+) [RHEA:31227]
  Location: Cell inner membrane; Peripheral membrane protein; Cytoplasmic side
  Function: Cell wall formation. Catalyzes the transfer of a GlcNAc subunit on undecaprenyl-pyrophosphoryl-MurNAc-pentapeptide (lipid intermediate I) to form undecaprenyl-pyrophosphoryl-MurNAc-(pentapeptide)GlcNAc (lipid intermediate II).
  Evidence for the pathway: by sequence model
